MNXR168942: acyl-lipid (11-3)-desaturase

Reaction: 2 Fe(II)-[cytochrome b5] + an (11Z,14Z)-icosadienoyl-containing glycerolipid + O2 = 2 Fe(III)-[cytochrome b5] + an (8Z,11Z,14Z)-icosatrienoyl-containing glycerolipid + 2 H2O
Not balanced or not checked.
Compounds:
- Fe(II)-[cytochrome b5] (MNXM1090125; rheaG:10438)
- an (11Z,14Z)-icosadienoyl-containing glycerolipid (MNXM146659; chebi:88252), C20H35O*, charge 0, SMILES [*]C(=O)CCCCCCCCC/C=C\C/C=C\CCCCC
- O2 (MNXM735438; chebi:15379), O2, charge 0, SMILES O=O
- Fe(III)-[cytochrome b5] (MNXM1090126; rheaG:10439)
- an (8Z,11Z,14Z)-icosatrienoyl-containing glycerolipid (MNXM146020; chebi:90076), C20H33O*, charge 0, SMILES [*]C(=O)CCCCCC/C=C\C/C=C\C/C=C\CCCCC
- H2O (WATER; mnx:WATER), H2O, charge 0, SMILES [H]O[H]
EC numbers: 1.14.19.4 (acyl-lipid (11-3)-desaturase)

The same reaction in each source database:
- Rhea 46792: an (11Z,14Z)-icosadienoyl-containing glycerolipid + 2 Fe(II)-[cytochrome b5] + O2 + 2 H(+) = an (8Z,11Z,14Z)-icosatrienoyl-containing glycerolipid + 2 Fe(III)-[cytochrome b5] + 2 H2O
